One subsystem of Curated model of A. baumannii ATCC 19606 (BioModels MODEL2406250008), a genome-scale metabolic model of Acinetobacter baumannii ATCC 19606 = CIP 70.34 = JCM 6841: 1 reaction.

- External alpha,alpha-Trehalose [extracellular] + ATP [cytoplasm] → alpha,alpha-Trehalose [cytoplasm] + ADP [cytoplasm] + Orthophosphate [cytoplasm]. Trehalose ABC transporter, no gene assigned.

Subsystem: TRE transport